Graphical representation of selected gene transcripts up-regulated in response to growth at elevated [CO2]
The Effects of Elevated CO2 Concentration on Soybean Gene Expression. An Analysis of Growing and Mature Leaves. Elizabeth A. Ainsworth, et al. Plant Physiol. 2006 Sep;142(1):135-147. PMC1557602, F6

Graphical representation of selected gene transcripts up-regulated in response to growth at elevated [CO2]. The arrows and boxes indicate metabolic steps, pathways, or metabolite pools in central C and N metabolism. The colored dots indicate that a gene encoding an enzyme for that step or pathway is significantly up-regulated at elevated [CO2]. The color of the dot indicates the degree of up-regulation at elevated [CO2] relative to ambient [CO2] controls (E to A ratio): the darker the color, the greater the up-regulation (see insert). Each spot signifies an individual gene and is coded to the complete list of clones in .
